RPRD1B: pathway-derived functional interactions
Reactome functional interaction network. Organism: Homo sapiens.

RPRD1B acts on [catalysis, same complex, shared input] ELL, ELL2, ELL3, ICE1, ICE2, INTS1, INTS10, INTS11, INTS12, INTS13, INTS14, INTS2, INTS3, INTS4, INTS5, INTS6, INTS7, INTS8, INTS9, NABP1, NABP2, ZC3H8.
RPRD1B is acted on by [activation] PCF11, SSU72, SUPT4H1, SUPT5H.
RPRD1B is functionally linked, without direction, to [same complex, shared input] CCNK, CCNT1, CCNT2, CDK7, CDK9, GTF2A1, GTF2A2, GTF2B, GTF2E1, GTF2E2, GTF2F1, GTF2F2, NCBP1, NCBP2, PHAX, POLR2A, POLR2B, POLR2C, POLR2D, POLR2E, POLR2F, POLR2G, POLR2H, POLR2I, POLR2J, POLR2K, POLR2L, POU2F1, POU2F2, RPAP2, RPRD2, SNAPC1, SNAPC2, SNAPC3, SNAPC4, SNAPC5, SP1, SRRT, TAF11, TAF13, TAF5, TAF6, TAF8, TAF9, TBP, ZNF143.